CGAS–STING signaling in cardiovascular and metabolic diseases: Future novel target option for pharmacotherapy
The cGAS–STING signaling in cardiovascular and metabolic diseases: Future novel target option for pharmacotherapy. Patrick Kwabena Oduro, et al. Acta Pharm Sin B. 2022 Jan;12(1):50-75. PMC8799861, F6

Obesity-induced activation of DNA-sensing cGAS–STING signaling pathway mediates inflammation and metabolic abnormalities. The metabolic disorder (obesity) destabilizes mtDNA localization by inhibiting DsbA-L. Decreased DsbA-L promotes mtDNA liberation, which is sensed by cGAS and, in turn, activates the cGAS–STING–TBK-1 pathway. Besides active STING–TBK-1, LPS, and poly: I.C could activate TLR4 and TLR3 receptors to stimulate the phosphorylation of IRF3. IRF3 and NF-κB activation induce the transcription expression of pro-inflammatory cytokines (TNFα, IFNα, MCP-1, IL-18) while the phosphorylation of PDE3B/4 by active TBK-1 inhibits cellular cAMP levels. The increased expressions of pro-inflammatory cytokines contribute to inflammation-mediated metabolic dysfunction leading to insulin resistance. The reduced cAMP levels suppress PKA signaling contributing to the abrogation of thermogenesis (heat production) in adipose tissues.

Candidate Homo sapiens genes, from OCR of the figure and alias matching: CGAS, PDE3B, TLR4, TLR3, IRF3
